Compound: C18G peptide
KEGG compound C20930
Also called: Human platelet factor IV 18, C18G

Properties
Sequence: Ala Leu Tyr Lys Lys Leu Leu Lys Lys Leu Leu Lys Ser Ala Lys Lys Leu Gly
Type: Peptide

Pathways
Cationic antimicrobial peptide (CAMP) resistance (map01503)

Cross-references
PubChem: 254741393
